# dehydrosecodine cyclase (catharanthine-forming)
KEGG reaction R13347

## Equation
Dehydrosecodine <=> Catharanthine

## Compounds
* Catharanthine (C09107, C21H24N2O2)
* Dehydrosecodine (C22960, C21H24N2O2)

## Pathways
* Indole alkaloid biosynthesis (map00901)
* Metabolic pathways (map01100)
* Biosynthesis of secondary metabolites (map01110)

## Modules
* Vinblastine biosynthesis, geissoschizine => vinblastine (M00965)

## Enzymes
* catharanthine synthase (EC 5.5.1.37)

## Orthologs
* catharanthine synthase (CS, K27794)
